# KIRREL2
Organism: Homo sapiens
Identifier: Q6UWL6
Protein name: Kin of IRRE-like protein 2

Regulation collected from pathway and interaction resources:
1. SP1 (Transcription factor Sp1) induces transcription of KIRREL2 [ExTRI, HTRI, HTRIdb, DoRothEA confidence D; PMID 19703278]

Intercellular roles and location: adhesion, cell adhesion, cell surface, intracellular, plasma membrane, plasma membrane transmembrane, transmembrane, transmembrane predicted